Efna2 (MGI:MGI:102707)
Organism: Mus musculus
Type: Gene Ontology causal activity model

Annotated activities:
- Efna2 has protein binding; input Efnb1 [PMID 14988728]
- Efna2 has protein binding; input Tiam1 [PMID 14988728]
- Efna2 has protein binding; input Epha5; occurs in retina [PMID 9883724]